Organism: Bacillus subtilis 168
Source: SubtiWiki

Genes in order:
1. yjaV (BSU_11290): unknown
2. med (BSU_11300): positive regulator of comK
3. comZ (BSU_11310): unknown

Sigma factor: sigE

Operon: yjaV->comZ operon
